Organism: Homo sapiens
Category: Metabolite Pathway / Disease

## Summary
Ribose-5-phosphate isomerase (RPI) deficiency, is a genetic disorder caused by mutations in the RPIA gene that codes for RPI. RPI is an enzyme that is involved in the pentose phosphate pathway as part of carbohydrate degradation. It reversibly converts D-ribulose 5-phosphate into D-ribose 5-phosphate. In the case of this disorder, RPI functions partially in tissues, because if the gene was simply non-functional, it would likely be lethal. This means that a specific type of mutation needs to occur for this disorder to occur, leading to it being the rarest disease in the world, with only three confirmed cases. In the first known case, the patient had one allele containing a frameshift mutation, which led to a truncated protein, while the other allele contained a missense mutation. This combination meant that activity of RPI was found to vary across tissues and cell types. Characteristics of the RPI deficiency include higher ribitol and arabitol levels in a metabolic profile, as well as differences in polyol profiles. There are other symptoms, including leukoencephalopathy and neuropathy, which may be caused by a toxic accumulation of ribitol and arabitol, or a potential lack of ribose-5-phosphate in RNA synthesis.

## Steps
1. β-D-Glucose 6-phosphate + NADP => Gluconolactone + NADPH; catalysed by Glucose-6-phosphate 1-dehydrogenase (G6PD); EC 1.1.1.49; in Cytosol
2. Gluconolactone + Water => 6-Phosphogluconic acid; catalysed by 6-phosphogluconolactonase (PGLS); EC 3.1.1.31; in Cytosol
3. 6-Phosphogluconic acid + NADP => D-Ribulose 5-phosphate + Carbon dioxide + NADPH; catalysed by 6-phosphogluconate dehydrogenase, decarboxylating (PGD); EC 1.1.1.44; in Cytosol
4. D-Ribulose 5-phosphate => Xylulose 5-phosphate; catalysed by Ribulose-phosphate 3-epimerase (RPE); EC 5.1.3.1; in Cytosol
5. Xylulose 5-phosphate + D-Erythrose 4-phosphate <=> D-Glyceraldehyde 3-phosphate + Fructose 6-phosphate; catalysed by Transketolase (TKT); EC 2.2.1.1; in Cytosol
6. D-Glyceraldehyde 3-phosphate + Acetaldehyde <=> Deoxyribose 5-phosphate; catalysed by Putative deoxyribose-phosphate aldolase (DERA); EC 4.1.2.4; in Cytosol
7. Fructose 6-phosphate <=> Glucose 6-phosphate; catalysed by Glucose-6-phosphate isomerase (GPI); EC 5.3.1.9; in Cytosol
8. D-Erythrose 4-phosphate + Fructose 6-phosphate <=> D-Sedoheptulose 7-phosphate + D-Glyceraldehyde 3-phosphate; catalysed by Transaldolase (TALDO1); EC 2.2.1.2; in Cytosol
9. D-Sedoheptulose 7-phosphate + D-Glyceraldehyde 3-phosphate <=> Xylulose 5-phosphate + D-Ribose 5-phosphate; catalysed by Transketolase (TKT); EC 2.2.1.1; in Cytosol
10. Adenosine triphosphate + D-Ribose 5-phosphate <=> Adenosine monophosphate + Phosphoribosyl pyrophosphate; catalysed by Ribose-phosphate pyrophosphokinase 3 (PRPS1L1); EC 2.7.6.1; in Cytosol
11. Adenosine triphosphate + Fructose 6-phosphate => Adenosine diphosphate + Fructose 1,6-bisphosphate; catalysed by 6-phosphofructokinase, liver type (PFKL); EC 2.7.1.11; in Cytosol
12. Fructose 1,6-bisphosphate + Water => Phosphate + Fructose 6-phosphate; catalysed by Fructose-1,6-bisphosphatase 1 (FBP1); EC 3.1.3.11; in Cytosol
13. Fructose 1,6-bisphosphate <=> Dihydroxyacetone phosphate + D-Glyceraldehyde 3-phosphate; catalysed by Fructose-bisphosphate aldolase A (ALDOA); EC 4.1.2.13; in Cytosol
14. D-Ribulose 5-phosphate <=> D-Ribose 5-phosphate; catalysed by Ribose-5-phosphate isomerase (RPIA); EC 5.3.1.6; in Cytosol
15. Deoxyribose 1-phosphate + Adenosine triphosphate <=> Deoxyribose 5-phosphate + Adenosine diphosphate; catalysed by Ribokinase (RBKS); EC 2.7.1.15; in Cytosol
16. β-D-Glucose 6-phosphate <=> Glucose 6-phosphate; catalysed by Glucose-6-phosphate isomerase (GPI); EC 5.3.1.9; in Cytosol
17. Adenosine triphosphate + D-Ribose => Adenosine diphosphate + D-Ribose 5-phosphate; catalysed by Ribokinase (RBKS); EC 2.7.1.15; in Cytosol
18. Ribose 1-phosphate <=> D-Ribose 5-phosphate; catalysed by Phosphoglucomutase-1 (PGM1); EC 5.4.2.2; in Cytosol

## Linked pathways
Histidine Metabolism (SMP0000044) via Phosphoribosyl pyrophosphate; Glycolysis (SMP0000040) via D-Glyceraldehyde 3-phosphate, Fructose 6-phosphate; Pyrimidine Metabolism (SMP0000046) via Phosphoribosyl pyrophosphate; Purine Metabolism (SMP0000050) via Phosphoribosyl pyrophosphate; Phenylalanine and Tyrosine Metabolism (SMP0000008) via D-Erythrose 4-phosphate; Vitamin B6 Metabolism (SMP0000017) via D-Erythrose 4-phosphate

## Proteins
6-phosphogluconolactonase (PGLS, O95336); Glucose-6-phosphate 1-dehydrogenase (G6PD, P11413); Transaldolase (TALDO1, P37837); Fructose-1,6-bisphosphatase 1 (FBP1, P09467); Transketolase (TKT, P29401); Glucose-6-phosphate isomerase (GPI, P06744); Putative deoxyribose-phosphate aldolase (DERA, Q9Y315); Ribose-phosphate pyrophosphokinase 3 (PRPS1L1, P21108); 6-phosphofructokinase, liver type (PFKL, P17858); 6-phosphogluconate dehydrogenase, decarboxylating (PGD, P52209); Fructose-bisphosphate aldolase A (ALDOA, P04075); Ribose-5-phosphate isomerase (RPIA, P49247); Ribokinase (RBKS, Q9H477); Ribulose-phosphate 3-epimerase (RPE, Q96AT9); Phosphoglucomutase-1 (PGM1, P36871)

## Metabolites
6-Phosphogluconic acid; Acetaldehyde; Adenosine diphosphate; Adenosine monophosphate; Adenosine triphosphate; Carbon dioxide; D-Erythrose 4-phosphate; D-Glyceraldehyde 3-phosphate; D-Ribose; D-Ribose 5-phosphate; D-Ribulose 5-phosphate; D-Sedoheptulose 7-phosphate; Deoxyribose 1-phosphate; Deoxyribose 5-phosphate; Dihydroxyacetone phosphate; Fructose 1,6-bisphosphate; Fructose 6-phosphate; Gluconolactone; Glucose 6-phosphate; NADP; NADPH; Phosphate; Phosphoribosyl pyrophosphate; Ribose 1-phosphate; Water; Xylulose 5-phosphate; β-D-Glucose 6-phosphate

## References
PMID 14988808, PMID 25037503, PMID 3515319, PMID 2428611, PMID 2836867, PMID 10518023, PMID 15489334, PMID 19413330, PMID 7758956, PMID 21269460

Pathway: Ribose-5-phosphate Isomerase Deficiency (SMP0000519, PW000495)